Compound: Roquefortine C
KEGG compound C22165

[Properties]
Formula: C22H23N5O2
Exact mass: 389.1852
Mol weight: 389.4503

[Reactions]
Dehydrohistidyltryptophyldiketopiperazine + Dimethylallyl diphosphate <=> Roquefortine C + Diphosphate (R12439, EC 2.5.1.-)
Roquefortine D <=> Roquefortine C (R12440, EC 1.-.-.-)
Roquefortine C + 2 [Reduced NADPH---hemoprotein reductase] + 2 Oxygen <=> Glandicoline A + 2 [Oxidized NADPH---hemoprotein reductase] + 3 H2O (R12441, EC 1.14.14.-)
Roquefortine C + [Reduced NADPH---hemoprotein reductase] + Oxygen <=> N1-Hydroxy-roquefortine C + [Oxidized NADPH---hemoprotein reductase] + H2O (R12444, EC 1.14.14.-)

[Pathways]
Staurosporine biosynthesis (map00404)
Biosynthesis of secondary metabolites (map01110)

[Cross-references]
CAS: 58735-64-1
PubChem: 405226356
ChEBI: 182411
